Chlorfenvinphos
Bos taurus, Comparative Toxicogenomics Database, MeSH D002709

Chlorfenvinphos results in decreased activity of protein:
- ACHE (PMID 17615116)
